Curated chemical-gene interactions, Comparative Toxicogenomics Database
Organism: Ovis aries

The compound results in increased expression of mRNA:
- CST6, CTSV, CXCL10, GRP, HIF1A, LGALS15, SLC1A5, SLC2A1, SLC2A12, SLC2A5, SPP1 (PMID 23264615)
- HSD11B1, HSD11B2, NR3C1, UCP2 (PMID 15855228)

The compound results in increased expression of protein:
- CYCS (PMID 15855228)

The compound results in decreased expression of mRNA:
- HSD11B1 (PMID 15961419)

The compound results in increased activity of protein:
- HSD11B1 (PMID 23264615)

Interactions in context:
- CRH protein results in increased secretion of the compound (PMID 30342430)
- 4'-cyanobiphenyl-4-sulfonic acid (6-aminopyridin-2-yl)amide inhibits the reaction [the compound results in increased expression of CTSV mRNA] (PMID 23264615)
- Meloxicam inhibits the reaction [the compound results in increased expression of CXCL10 mRNA] (PMID 23264615)
- HSD11B1 protein results in increased chemical synthesis of the compound (PMID 23264615)
- Meloxicam inhibits the reaction [the compound results in increased activity of HSD11B1 protein] (PMID 23264615)
- Meloxicam inhibits the reaction [the compound results in increased expression of HSD11B1 mRNA] (PMID 23264615)
- 4'-cyanobiphenyl-4-sulfonic acid (6-aminopyridin-2-yl)amide inhibits the reaction [the compound results in increased expression of LGALS15 mRNA] (PMID 23264615)
- the compound results in decreased phosphorylation of and results in decreased activity of MAPK1 protein (PMID 19892010)
- the compound results in decreased phosphorylation of and results in decreased activity of MAPK3 protein (PMID 19892010)
- 4'-cyanobiphenyl-4-sulfonic acid (6-aminopyridin-2-yl)amide inhibits the reaction [the compound promotes the reaction [PTGS2 protein results in increased chemical synthesis of Prostaglandins]] (PMID 23264615)
- the compound promotes the reaction [PTGS2 protein results in increased chemical synthesis of Prostaglandins] (PMID 23264615)
- Meloxicam inhibits the reaction [the compound promotes the reaction [PTGS2 protein results in increased chemical synthesis of Prostaglandins]] (PMID 23264615)
- 4'-cyanobiphenyl-4-sulfonic acid (6-aminopyridin-2-yl)amide inhibits the reaction [the compound results in increased expression of SPP1 mRNA] (PMID 23264615)

Compound: Hydrocortisone (MeSH D006854)
